# cullin 5
KEGG ortholog K10612
Symbol: CUL5

Pathways:
Ubiquitin mediated proteolysis (map04120)
Human immunodeficiency virus 1 infection (map05170)

Functional classification:
KEGG Orthology (KO) > Brite Hierarchies > Protein families: genetic information processing > Ubiquitin system
KEGG Orthology (KO) > Brite Hierarchies > Protein families: genetic information processing > DNA repair and recombination proteins
Ubiquitin system > Ubiquitin ligases (E3) > Multi subunit type E3 > Cul5 complex > Cullin
DNA repair and recombination proteins > Eukaryotic type > SSBR (single strand breaks repair) > NER (nucleotide excision repair) > Other NER factors

Genes in model organisms:
Homo sapiens (human): CUL5
Mus musculus (house mouse): Cul5
Drosophila melanogaster (fruit fly): Cul5
Caenorhabditis elegans (nematode): cul-5
Rattus norvegicus (rat): Cul5
Danio rerio (zebrafish): cul5b, cul5a

References:
Hurbin A et al. Expression of the genes encoding the vasopressin-activated calcium-mobilizing receptor and the dual angiotensin II/vasopressin receptor in the rat central nervous system. J Neuroendocrinol 12:677-84 (2000) doi:10.1046/j.1365-2826.2000.00499.x
Kamura T et al. VHL-box and SOCS-box domains determine binding specificity for Cul2-Rbx1 and Cul5-Rbx2 modules of ubiquitin ligases. Genes Dev 18:3055-65 (2004) doi:10.1101/gad.1252404
Muniz JR et al. Molecular architecture of the ankyrin SOCS box family of Cul5-dependent E3 ubiquitin ligases. J Mol Biol 425:3166-77 (2013) doi:10.1016/j.jmb.2013.06.015
